Novel AR axis-directed therapy for the treatment of metastatic prostate cancer
Advances in the treatment of metastatic prostate cancer in China. Baojun Wang, et al. Cancer Biol Med. 2025 May 15;22(5). PMC12240182, F1

Novel AR axis-directed therapy for the treatment of metastatic prostate cancer. Mechanism underlying androgen synthesis pathway inhibition (e.g., abiraterone and MK-5684) and AR-targeted mechanisms inhibit AR function by blocking (1) agonist binding, (2) nuclear translocation, and/or (3) DNA binding, and thus transcription of AR (e.g., enzalutamide, darolutamide, and rezvilutamide). Alternative therapeutic options include AR PROTAC degraders via a ubiquitin/E3 ligase system or AR-V7 antagonists. Castration resistance can develop through several AR-dependent and -independent processes, including AR mutations that enable non-androgenic hormonal activation. AR, androgen receptor

Possible Homo sapiens genes, matched automatically to the figure's text: CYP17A1, CYP11A1, AR
